# ITGB3-ITGAV-CD47 complex

Organism: Homo sapiens
Source: CORUM
Purification: coimmunoprecipitation
Reference: PMID 7691831

CD47 interactions with alpha(v)beta3 were found to promote both integrin activation induced by RGD peptide, and alpha(v)beta3 avidity in binding immobilized substrates by enhancing integrin clustering (PMID:14966135).

Subunits (3):
- CD47 (CD47 molecule): Leukocyte surface antigen CD47
- ITGAV (integrin subunit alpha V): Integrin alpha-V
- ITGB3 (integrin subunit beta 3): Integrin beta-3

Synonyms: integrin complex
Functions: protein binding; plasma membrane; cell adhesion
